# 4-Nitro-6-oxohepta-2,4-dienedioate <=> 2-Oxo-3-(5-oxofuran-2-ylidene)propanoate + Nitrite
KEGG reaction R10111

Equation
4-Nitro-6-oxohepta-2,4-dienedioate <=> 2-Oxo-3-(5-oxofuran-2-ylidene)propanoate + Nitrite

Compounds
* Nitrite (C00088, HNO2)
* 2-Oxo-3-(5-oxofuran-2-ylidene)propanoate (C20366, C7H4O5)
* 4-Nitro-6-oxohepta-2,4-dienedioate (C20367, C7H5NO7)

Substrate-product pairs
* 2-Oxo-3-(5-oxofuran-2-ylidene)propanoate / 4-Nitro-6-oxohepta-2,4-dienedioate (RC03051)

Enzymes
* 5-nitrosalicylate dioxygenase (EC 1.13.11.64)

Comment
* second step of two-step reaction (see R10109, R10110+R10111)

Cross-references
* RHEA: 34238
